PCGF2-RING1A complex
Homo sapiens, CORUM

Synonyms: PCGF2-RING1 complex
Functions: protein ubiquitination
Purification: coimmunoprecipitation; chromatography technology
Reference: PMID 26151332

Subunits (2):
- PCGF2 (polycomb group ring finger 2): Polycomb group RING finger protein 2
- RING1 (ring finger protein 1): E3 ubiquitin-protein ligase RING1
